MNXR206530: reaction in the MetaNetX namespace

Reaction: 3beta-hydroxy-5-cholestene-27-oate + H(+) + O2 + NADPH = 3beta,7alpha-dihydroxy-5-cholestenoate + NADP(+) + H2O
Mass and charge balanced.
Compounds:
- 3beta-hydroxy-5-cholestene-27-oate (MNXM1560306; vmhM:CE1292), C27H43O3, charge -1, SMILES CC(CCC[C@H](C)[C@@H]1CC[C@@H]2[C@H]3CC=C4C[C@H](O)CC[C@@]4(C)[C@@H]3CC[C@]21C)C(=O)[O-]
- H(+) (MNXM1; mnx:PROTON), H, charge 1, SMILES [H+]
- O2 (MNXM735438; chebi:15379), O2, charge 0, SMILES O=O
- NADPH (MNXM738702; chebi:57783), C21H26N7O17P3, charge -4, SMILES NC(=O)C1=CN([C@@H]2O[C@H](COP(=O)([O-])OP(=O)([O-])OC[C@H]3O[C@@H](N4C=NC5=C4N=CN=C5N)[C@H](OP(=O)([O-])[O-])[C@@H]3O)[C@@H](O)[C@H]2O)C=CC1
- 3beta,7alpha-dihydroxy-5-cholestenoate (MNXM1560334; vmhM:CE3038), C27H43O4, charge -1, SMILES CC(CCC[C@@H](C)[C@H]1CC[C@H]2C3[C@H](O)C=C4C[C@@H](O)CCC4(C)[C@H]3CCC12C)C(=O)[O-]
- NADP(+) (MNXM5; chebi:58349), C21H25N7O17P3, charge -3, SMILES NC(=O)C1=CC=C[N+]([C@@H]2O[C@H](COP(=O)([O-])OP(=O)([O-])OC[C@H]3O[C@@H](N4C=NC5=C4N=CN=C5N)[C@H](OP(=O)([O-])[O-])[C@@H]3O)[C@@H](O)[C@H]2O)=C1
- H2O (WATER; mnx:WATER), H2O, charge 0, SMILES [H]O[H]

The same reaction in each source database:
- VMH RE1828C: O2 + h + Nicotinamide adenine dinucleotide phosphate - reduced + 3beta-hydroxy-5-cholestene-27-oate => Water + Nicotinamide adenine dinucleotide phosphate + 3beta,7alpha-dihydroxy-5-cholestenoate
- VMH RE1828M: O2 + h + Nicotinamide adenine dinucleotide phosphate - reduced + 3beta-hydroxy-5-cholestene-27-oate => Water + Nicotinamide adenine dinucleotide phosphate + 3beta,7alpha-dihydroxy-5-cholestenoate
